MNXR144951: Glucosylceramidase

Reaction: D-glucose + N-acylsphingosine = D-glucosyl-N-acylsphingosine + H2O
Not balanced or not checked.
Compounds:
- D-glucose (MNXM1364061; chebi:4167), C6H12O6, charge 0, SMILES OC[C@H]1OC(O)[C@H](O)[C@@H](O)[C@@H]1O
- N-acylsphingosine (MNXM726199; biggM:crm_cho), C19H36NO3*, charge 0, SMILES [*]C(=O)N[C@@H](CO)[C@H](O)/C=C/CCCCCCCCCCCCC
- D-glucosyl-N-acylsphingosine (MNXM728863; biggM:gluside_cho)
- H2O (WATER; mnx:WATER), H2O, charge 0, SMILES [H]O[H]
EC numbers: 3.2.1.45 (glucosylceramidase); 3.2.1.62 (glycosylceramidase)

The same reaction in each source database:
- BiGG GBA_cho (Glucosylceramidase): D-Glucose + N-acylsphingosine = H2O H2O + D-glucosyl-N-acylsphingosine
- BiGG GBAl_cho (Glucosylceramidase): D-Glucose + N-acylsphingosine = H2O H2O + D-glucosyl-N-acylsphingosine
